MNXR146502: Transaldolase

Reaction: glyceraldehyde 3-phosphate + D-sedoheptulose 7-phosphate = D-erythrose 4-phosphate + Beta-D-Fructose 6-phosphate
Not balanced or not checked.
EC numbers: 2.2.1.2 (transaldolase)

The same reaction in each source database:
- BiGG TAh (Transaldolase): D-Erythrose 4-phosphate + Beta-D-Fructose 6-phosphate = Glyceraldehyde 3-phosphate + Sedoheptulose 7-phosphate
